Neuron-specific SWI/SNF ATP-dependent chromatin remodeling complex, ARID1B-SMARCA4 variant
Organism: Mus musculus
Complex Portal accession: CPX-1259
Also called: neuron-specific BAF ATP-dependent chromatin remodeling complex; neuron-specific SWI/SNF ATP-dependent chromatin remodelling complex; neuron-specific SWI/SNF complex; neuron-specific SWItch/Sucrose Non-Fermentable complex; neuron-specific BAF complex; neuron-specific BRG1-associated factors complex; neuron-specific BRM-associated factors complex; neuron-specific mSWI/SNF complex; nBAF complex

An ATP-dependent chromatin remodeling complex which is recruited to tissue- and lineage-specific promoters and enhancers of target genes and then alters chromatin structure. The precise process is undefined but the complex appears to reduce the superhelicity of the promoter region DNA around nucleosomes and may produce short DNA loops that are detached from the the nucleosomes, enabling access to the promoter region for a range of transcription factors and the pre-initiation complex (PIC). The complex also plays a role in double-strand break and nucleotide excision repair mechanisms and in the decatenation of newly replicated sister chromatids, a requirement for proper chromosome segregation during mitosis. Also targeted to chromatin by phosphatidylinositol-4,5-bisphosphate which promotes the complex binding to actin filaments. The complex additionally interacts with a range of nuclear receptors and the vitamin D receptor (Vdr, P48281) via Smarcd subunits. The neuron-specific SWI/SNF complex is critical for the proliferation of post-mitotic neurons and regulates genes specific for dendritic growth by binding tightly with Crest (Q8BW22). In this variant of the complex transcriptional activation is probably driven by the presence of the Arid1b subunit. Removes Polycomb repressive complex 1 and 2 (PRC1 and PRC2) resulting in promoter activation via deubiquitination of H2AK119 and demethylation of H3K27. Activates, among others, transcription of oestrogen-responsive genes, glucocorticoid receptor-dependent genes and genes activating the Notch-signalling pathway. During neural development a switch from a progenitor to a post-mitotic chromatin remodeling mechanism occurs as neurons exit the cell cycle and become committed to their adult state. This process requires a switch of two subunits: Actl6a (Q9Z2N8) is replaced by Actl6b and Phf10 (Q9D8M7) replaced by Dpf1 or Dpf3 in neuron-specific SWI/SNF complexes. The SWI/SNF complexes have been reported as consisting of 8 to 14 subunits. It is likely that the two ATPases, Smarca2/Brm (CPX-1258) and Smarca4/Brg1 (this complex) do not co-occur in the same complex. Smarcd1 (Baf60a) and Smarcd3 (Baf60c) as well as Dpf1 and Dpf3 also may not co-occur. Mutations in several subunits affect tissue and developmental processes such as nervous system and cardiac development and maintenance of pluripotency resulting in tumorigenesis or the development of intellectual disorders.

Properties: MW approximately 2 MDa. May contain 2 instances of each subunit as calculated total MW for all subunits is approximately 1 MDa. While the complex is recruited to chromatin by lineage-specific transcription factors it also binds directly to the DNA via several of its subunits, such as Arid1b, Smarcb1 and Smarce1. Smarce1 also has DNA binding-bending activity. Dpf3 specifically binds acetylated histones 3 and 4: H3K14ac, H3K9ac, H4K5ac, h4K8ac, H4K12ac and H4K16ac.

Gene Ontology: regulation of G1/S transition of mitotic cell cycle (GO:2000045); positive regulation of double-strand break repair (GO:2000781); regulation of nucleotide-excision repair (GO:2000819); nBAF complex (GO:0071565); chromatin remodeling (GO:0006338); double-stranded DNA binding (GO:0003690); ATPase activity (GO:0016887); chromatin (GO:0000785); regulation of mitotic metaphase/anaphase transition (GO:0030071); ATP binding (GO:0005524); DNA binding, bending (GO:0008301); phosphatidylinositol-4,5-bisphosphate binding (GO:0005546); positive regulation of cell differentiation (GO:0045597); regulation of transcription from RNA polymerase II promoter (GO:0006357); regulation of G0 to G1 transition (GO:0070316); ATPase-dependent chromatin remodeler activity (GO:0140658)

Components:
1. Arid1b (UniProt E9Q6R4)
2. Smarce1 (SWI/SNF-related matrix-associated actin-dependent regulator of chromatin subfamily E member 1, UniProt O54941)
3. Dpf3 (Zinc finger protein DPF3, UniProt P58269)
4. Actb (Actin, cytoplasmic 1, UniProt P60710)
5. Smarcc1 (SWI/SNF complex subunit SMARCC1, UniProt P97496)
6. Smarca4 (SWI/SNF-related matrix-associated actin-dependent regulator of chromatin subfamily A member 4, UniProt Q3TKT4)
7. Smarcd1 (SWI/SNF-related matrix-associated actin-dependent regulator of chromatin subfamily D member 1, UniProt Q61466)
8. Smarcd3 (SWI/SNF-related matrix-associated actin-dependent regulator of chromatin subfamily D member 3, UniProt Q6P9Z1)
9. Smarcc2 (SWI/SNF complex subunit SMARCC2, UniProt Q6PDG5)
10. Actl6b (Actin-like protein 6B, UniProt Q99MR0)
11. Dpf1 (Zinc finger protein neuro-d4, UniProt Q9QX66)
12. Smarcb1 (SWI/SNF-related matrix-associated actin-dependent regulator of chromatin subfamily B member 1, UniProt Q9Z0H3)

EC: 3.6.4
Evidence: biological system reconstruction evidence based on inference from background scientific knowledge used in manual assertion (ECO:0005547)
References: PMID 11790558, PMID 18809673, PMID 23644491, PMID 11073988, PMID 9843504, PMID 28408647, PMID 10884406, PMID 9845365, PMID 12620226, PMID 28695822